A human signalling or metabolic network element (an asterisk marks a variant)

Definition
SRPK1 -> SRSF1 == NXF1

Steps
1) SRPK1 activates SRSF1.
2) SRSF1 forms a complex with NXF1.

Genes
SRPK1; SRSF protein kinase 1 (GeneID 6732)
SRSF1; serine and arginine rich splicing factor 1 (GeneID 6426)
NXF1; nuclear RNA export factor 1 (GeneID 10482)

This network is Nuclear export of mRNA.
KEGG network element N00586, Homo sapiens
Type: Reference

Network maps
Influenza A virus (IAV) (nt06170)
Herpes simplex virus 1 (HSV-1) (nt06168)

References
Howard JM and Sanford JR. The RNAissance family: SR proteins as multifaceted regulators of gene expression. Wiley Interdiscip Rev RNA 6:93-110 (2015) PMID:25155147
Muller-McNicoll M et al. SR proteins are NXF1 adaptors that link alternative RNA processing to mRNA export. Genes Dev 30:553-66 (2016) PMID:26944680
